Regulon: SoxR regulon
Species: Ralstonia metallidurans CH34
Database: RegPrecise 3
Biological process: Superoxide stress response
Effector: Paraquat
Regulator family: MerR
Regulator locus tag: Rmet_4538
Regulog: SoxR - Ralstonia
Regulator type: Transcription factor
Regulation mode: activator (repressor)
Size: 1 genes in 1 operons
Method: comparative genomics reconstruction; positions are relative to the first gene's start codon

Regulated operons:
Operon PF01042
  Site: ACCTCAAGCGTGCTTGAGGT at -56 (score 6.1)
  PF01042 (Rmet_4539): Endoribonuclease L-PSP
